ATRN
Organism: Homo sapiens
Identifier: O75882
Protein name: Attractin

Regulation collected from pathway and interaction resources:
- ASIP (Agouti-signaling protein) activates ATRN [CellTalkDB, EMBRACE, Fantom5, HPMR, Ramilowski2015, SIGNOR, Wang, connectomeDB2020, iTALK; PMID 11137996]
- Signalling regulators without a cited paper, each acts on ATRN: AGRP [Kirouac2010]

Intercellular roles and location: cell surface, extracellular, intracellular, plasma membrane, plasma membrane transmembrane, receptor, secreted, transmembrane, transmembrane predicted